# PIAS1
Organism: Homo sapiens
Identifier: O75925
Protein name: E3 SUMO-protein ligase PIAS1

Regulation collected from pathway and interaction resources:
- CHUK (Inhibitor of nuclear factor kappa-B kinase subunit alpha) activates PIAS1 [BioGRID, HPRD, HPRD-phos, REACH, SIGNOR, Sparser, iPTMnet; PMID 17540171, 30982983, 18775672, 22991685, 23202365, 26157031, 27559144, 28330929, 30849179, 33557398]
- MAPKAPK2 (MAP kinase-activated protein kinase 2) activates PIAS1 [HPRD, PhosphoSite, REACH, SIGNOR, Sparser, iPTMnet, phosphoELM; PMID 23202365, 24705157, 27559144]
- CSNK2A1 (Casein kinase II subunit alpha) activates PIAS1 [HPRD, PhosphoSite, SIGNOR, iPTMnet, phosphoELM; PMID 24174529, 19217413]
- AXIN1 (Axin-1) inhibits PIAS1 [HPRD, Wang; PMID 12223491]
- GSK3B (Glycogen synthase kinase-3 beta) inhibits PIAS1 [PhosphoSite, REACH, SIGNOR, iPTMnet; PMID 26157031]
- HECTD2 (Probable E3 ubiquitin-protein ligase HECTD2) inhibits PIAS1 [SIGNOR; PMID 26157031]
- NDN (Necdin) inhibits PIAS1 [SIGNOR; PMID 24911587]
- PRKAA1 (5'-AMP-activated protein kinase catalytic subunit alpha-1) activates PIAS1 [PhosphoSite, SIGNOR, iPTMnet; PMID 27256105]
- PRMT1 (Protein arginine N-methyltransferase 1) acts on PIAS1 [InnateDB, dbPTM; PMID 19136629]
- PTK2 (Focal adhesion kinase 1) acts on PIAS1 [HPRD, PhosphoPoint; PMID 14500712]
- Signalling regulators without a cited paper, each inhibits PIAS1: IL6, IL6R, IL6ST, JAK1, LMO4, MAX, MYC [Wang]
- AR (Androgen receptor) induces transcription of PIAS1 [ExTRI, HTRIdb; PMID 10628744, 18656483, 20610535]
- Phosphorylation at Ser13 by GSK3B [PhosphoSite, REACH, SIGNOR; PMID 26157031]
- Phosphorylation at Ser17 by GSK3B [PhosphoSite, SIGNOR; PMID 26157031]
- Phosphorylation at Ser90 by CHUK [HPRD, KEA, REACH, SIGNOR, Sparser; PMID 17540171, 18775672, 22991685, 23202365, 26157031, 27559144, 28330929, 30849179, 33557398]
- Methylation at Arg303 by PRMT1 [dbPTM; PMID 19136629]
- Phosphorylation at Ser466 by CSNK2A1 [HPRD, PhosphoSite, SIGNOR, phosphoELM; PMID 19217413]
- Phosphorylation at Ser467 by CSNK2A1 [HPRD, PhosphoSite, SIGNOR, phosphoELM; PMID 19217413]
- Phosphorylation at Ser468 by CSNK2A1 [HPRD, PhosphoSite, SIGNOR, phosphoELM; PMID 19217413]
- Phosphorylation at Ser510 by PRKAA1 [PhosphoSite, SIGNOR; PMID 27256105]
- Phosphorylation at Ser522 by MAPKAPK2 [HPRD, PhosphoSite, REACH, SIGNOR, Sparser, phosphoELM; PMID 23202365, 24705157, 27559144]
- Binding partners, no direction known: AR [CancerCellMap, Cui2007, HPRD, Lit-BM-17, NetPath, SPIKE, Wang; PMID 10628744, 11877418, 12177000, 11117529, 25552417]; CEBPE [HPRD, InnateDB, Lit-BM-17; PMID 15588942]; CREB1 [SPIKE; PMID 20936779]; DCLRE1A [HPRD, Lit-BM-17; PMID 15572677]; DNMT3A [HINT, HPRD, Lit-BM-17; PMID 14752048, 22162396, 20966256]; ESR2 [DIP, HPRD; PMID 11117529]; GLUL [SPIKE; PMID 20936779]; HTT [HINT, IntAct; PMID 34951052, 23275563, 32814053]; MBD1 [BioGRID, HPRD, InnateDB, Lit-BM-17, SPIKE; PMID 19074829, 17066076]; MX1 [HINT, Lit-BM-17; PMID 11716541, 25447205]; PGR [DIP, HPRD; PMID 11117529, 17053081]; PIAS1 [HINT, HPRD; PMID 14611647, 15561718]; PRPF40A [HPRD, SPIKE; PMID 15231748, 16713569]; PTPN1 [HPRD, SPIKE; PMID 17159996]; SATB1 [HINT, Lit-BM-17; PMID 18408014, 20351170]; SKIL [HPRD, SPIKE; PMID 15231748]; SMAD1 [HPRD, SPIKE; PMID 15231748]; SMAD7 [HPRD, SPIKE; PMID 15231748]; SNIP1 [HINT, HPRD, SPIKE; PMID 27703003, 15231748]; SP3 [HPRD, Lit-BM-17; PMID 12356736]; SREBF2 [SPIKE; PMID 20936779]; SUMO2 [HINT, Lit-BM-17; PMID 16524884, 18806873, 19217413, 19394292, 22578841]; UBE2I [BioGRID, HINT, HPRD, InnateDB, Lit-BM-17, SPIKE; PMID 19965618, 25050850, 888800000639, 11583632, 11867732, 12177000, 12356736, 14609633, 15561718, 16148010, 19692572, 22661230, 25557546, 30217970, 30297842, 34187905, 12764129, 20936779, 16713569]; ZNF76 [HPRD, Lit-BM-17; PMID 15280358]

Intercellular roles and location: intracellular
NetPath pathways: Androgen receptor (AR); Interleukin-11 (IL-11); Transforming growth factor beta (TGF-beta) receptor; Tumor necrosis factor (TNF) alpha
SignaLink pathways: JAK/STAT; TGF